Curated chemical-gene interactions, Comparative Toxicogenomics Database
Organism: Cricetulus griseus

Effects on cell and tissue processes:
- 1H-(1,2,4)oxadiazolo(4,3-a)quinoxalin-1-one inhibits the reaction [the compound results in increased positive regulation of guanylate cyclase activity], in CHO Cells (PMID 19466990)
- the compound results in increased positive regulation of guanylate cyclase activity, in CHO Cells (PMID 19466990)

Compound: 3-(4-Amino-5-cyclopropylpyrimidine-2-yl)-1-(2-fluorobenzyl)-1H-pyrazolo(3,4-b)pyridine (MeSH C423582)
